Gut microbiota in liver regeneration
The role of gut microbiota in liver regeneration. Zhe Xu, et al. Front Immunol. 2022;13:1003376. PMC9647006, F3

Gut-derived LPS translocates by chylomicrons and increase intestine permeability to promote liver regeneration. LPS induce the release of IL-6 and TNF-α in Kupffer cells through NF-κB signaling pathway. IL-6 promote the DNA synthesis and mitosis of hepatocytes by activating JAK/STAT pathway and Ras-Raf-MAPK pathway. IL-6 promote the DNA synthesis and mitosis of hepatocytes by activating JAK/STAT pathway and Ras-Raf-MAPK pathway. TNF-α activate JNK and MAPK-ERK, inducing cyclin D1 expression. Besides, LPS can enhance the effect of HGF on hepatocytes.
